Involvement of Caspases in Neuroinflammation and Neuronal Apoptosis in Chronic Pain and Potential Therapeutic Targets
The Involvement of Caspases in Neuroinflammation and Neuronal Apoptosis in Chronic Pain and Potential Therapeutic Targets. Haoyue Zhang, et al. Front Pharmacol. 2022;13:898574. PMC9110832, F1

Caspase-6 cascades-mediated neuron-microglia interaction in the spinal cord initiates chronic pain through neuroinflammation and central nociception sensitization. Chronic pain is categorized as inflammatory pain, neuropathic pain, cancer pain, musculoskeletal pain, and drug treatment-induced pain, which is driven by neuroinflammation in the spinal cord dorsal horn. Painful insults, which includes peripheral tissue inflammation, nerve trauma, fracture with orthopedic surgery, chemotherapy and opioids treatment, result in the hyperexcitability of primary sensory neurons and trigger the release of caspase-6 from the central terminals of primary nociceptive afferents, which causing microgliosis and microglia activation, and subsequent microglial TNF-α secretion. Then, the interaction between TNF-α and TNFR at presynaptic sites causes the release of glutamate via ERK and TRPV1 pathway. Activation of TNFR at postsynaptic neurons also facilitates the phosphorylation of ERK, which drives central sensitization via positive modulations of NMDAR and AMPAR and subsequent intracellular calcium influx. Simultaneously, caspase-6 cleavage promotes chemokine CCL21 release from presynaptic neurons, which elicits microglia activation via acting on its specific receptor CXCR3. Microglia activation further increases the secretion of the pro-inflammatory mediators (IL-1β, IL-18, and PGE2). These regulations of excitatory synaptic transmission by microglial mediators at pre-synaptic, post-synaptic, and extra-synaptic sites drive central sensitization in the nociception circuits, leading to the development of chronic pain. Abbreviations: AMPAR, a-amino-3-hydroxy-5-methyl-4-isoxazolepropionic acid receptor; CCL21, chemokine (C-C motif) ligand 21; CXCR3, chemokine (C-X-C motif) receptor 3; ERK, extracellular signal-regulated kinase; IL-1β, interleukin-1β; IL-18, interleukin-18; NMDAR, N-methyl-D-aspartate receptor; p-ERK, ERK phosphorylation; PGE2, prostaglandin E2; TNF-α, tumor necrosis factor-α; TNFR, tumor necrosis factor receptor; TRPV1: transient receptor potential vanilloid-1.

Candidate Homo sapiens genes, from OCR of the figure and alias matching: TRPV1, TNF, CCL21, CXCR3, IL1B
